ABCB1: innate immunity interactions
Curated in InnateDB. Organism: Homo sapiens.

- ABCB1 interacts with NLRP3 (physical association; NLRP3 dna). chromatin immunoprecipitation assay, endothelial cell, umbilical vein endothelial cell line, PMID 25202020